Inhibition of 11β-HSD leads to Decreased,  plasma 11-ketotestosterone level
Key event relationship 2162, AOP-Wiki
Upstream event: Inhibition of 11β-HSD
Downstream event: Decreased,  plasma 11-ketotestosterone level

Part of:
- Inhibition of 11β-Hydroxysteroid Dehydrogenase leading to decreased population trajectory (AOP 348)